MNXR120984: reaction in the MetaNetX namespace

Reaction: UNKNOWN + phthalate + 2,6-di-tert-butyl-4-methylphenol + NADP(+) = butachlor + NADPH
Not balanced or not checked.
Compounds:
- UNKNOWN (MNXM1104964; seedM:cpd28297)
- phthalate (MNXM1245; chebi:17563), C8H4O4, charge -2, SMILES O=C([O-])C1=CC=CC=C1C(=O)[O-]
- 2,6-di-tert-butyl-4-methylphenol (MNXM34587; chebi:34247), C15H24O, charge 0, SMILES CC1=CC(C(C)(C)C)=C(O)C(C(C)(C)C)=C1
- NADP(+) (MNXM5; chebi:58349), C21H25N7O17P3, charge -3, SMILES NC(=O)C1=CC=C[N+]([C@@H]2O[C@H](COP(=O)([O-])OP(=O)([O-])OC[C@H]3O[C@@H](N4C=NC5=C4N=CN=C5N)[C@H](OP(=O)([O-])[O-])[C@@H]3O)[C@@H](O)[C@H]2O)=C1
- butachlor (MNXM44954; chebi:3230), C17H26ClNO2, charge 0, SMILES CCCCOCN(C(=O)CCl)C1=C(CC)C=CC=C1CC
- NADPH (MNXM738702; chebi:57783), C21H26N7O17P3, charge -4, SMILES NC(=O)C1=CN([C@@H]2O[C@H](COP(=O)([O-])OP(=O)([O-])OC[C@H]3O[C@@H](N4C=NC5=C4N=CN=C5N)[C@H](OP(=O)([O-])[O-])[C@@H]3O)[C@@H](O)[C@H]2O)C=CC1

The same reaction in each source database:
- ModelSEED rxn47507: NADPH + Butachlor = NADP + H+ + Phthalate + BHT + UNKNOWN
